Reactions recorded in BMDB (Bos taurus)

DG(18:0/20:0/0:0) + 5Z,8Z,11Z,14Z-eicosatetraenonyl-CoA => TG(18:0/20:0/20:4(5Z,8Z,11Z,14Z)) + Coenzyme A; enzyme: diacylglycerol o-acyltransferase 1
DG(18:0/20:0/0:0) + Docosanoyl-CoA => TG(18:0/20:0/22:0) + Coenzyme A; enzyme: diacylglycerol o-acyltransferase 1
DG(18:0/20:0/0:0) + Erucoyl-CoA => TG(18:0/20:0/22:1(13Z)) + Coenzyme A; enzyme: diacylglycerol o-acyltransferase 1
DG(18:0/20:0/0:0) + Clupanodonyl CoA => TG(18:0/20:0/22:5(7Z,10Z,13Z,16Z,19Z)) + Coenzyme A; enzyme: diacylglycerol o-acyltransferase 1
DG(18:0/20:0/0:0) + Tetracosanoyl-CoA => TG(18:0/20:0/24:0) + Coenzyme A; enzyme: diacylglycerol o-acyltransferase 1
DG(18:0/20:1(11Z)/0:0) + Gondoyl-CoA => TG(18:0/20:1(11Z)/20:1(11Z)) + Coenzyme A; enzyme: diacylglycerol o-acyltransferase 1
DG(18:0/20:1(11Z)/0:0) + 5Z,8Z,11Z,14Z-eicosatetraenonyl-CoA => TG(18:0/20:1(11Z)/20:4(5Z,8Z,11Z,14Z)) + Coenzyme A; enzyme: diacylglycerol o-acyltransferase 1
DG(18:0/20:1(11Z)/0:0) + Docosanoyl-CoA => TG(18:0/20:1(11Z)/22:0) + Coenzyme A; enzyme: diacylglycerol o-acyltransferase 1
DG(18:0/20:1(11Z)/0:0) + Erucoyl-CoA => TG(18:0/20:1(11Z)/22:1(13Z)) + Coenzyme A; enzyme: diacylglycerol o-acyltransferase 1
DG(18:0/20:1(11Z)/0:0) + Clupanodonyl CoA => TG(18:0/20:1(11Z)/22:5(7Z,10Z,13Z,16Z,19Z)) + Coenzyme A; enzyme: diacylglycerol o-acyltransferase 1
DG(18:0/20:1(11Z)/0:0) + Tetracosanoyl-CoA => TG(18:0/20:1(11Z)/24:0) + Coenzyme A; enzyme: diacylglycerol o-acyltransferase 1
DG(18:0/20:2(11Z,14Z)/0:0) + 5Z,8Z,11Z,14Z-eicosatetraenonyl-CoA => TG(18:0/20:2n6/20:4(5Z,8Z,11Z,14Z)) + Coenzyme A; enzyme: diacylglycerol o-acyltransferase 1
DG(18:0/20:2(11Z,14Z)/0:0) + Docosanoyl-CoA => TG(18:0/20:2n6/22:0) + Coenzyme A; enzyme: diacylglycerol o-acyltransferase 1
DG(18:0/20:2(11Z,14Z)/0:0) + Erucoyl-CoA => TG(18:0/20:2n6/22:1(13Z)) + Coenzyme A; enzyme: diacylglycerol o-acyltransferase 1
DG(18:0/20:2(11Z,14Z)/0:0) + Clupanodonyl CoA => TG(18:0/20:2n6/22:5(7Z,10Z,13Z,16Z,19Z)) + Coenzyme A; enzyme: diacylglycerol o-acyltransferase 1
DG(18:0/20:2(11Z,14Z)/0:0) + Tetracosanoyl-CoA => TG(18:0/20:2n6/24:0) + Coenzyme A; enzyme: diacylglycerol o-acyltransferase 1
DG(18:0/20:3(5Z,8Z,11Z)/0:0) + 5Z,8Z,11Z,14Z-eicosatetraenonyl-CoA => TG(18:0/20:3(5Z,8Z,11Z)/20:4(5Z,8Z,11Z,14Z)) + Coenzyme A; enzyme: diacylglycerol o-acyltransferase 1
DG(18:0/20:3(5Z,8Z,11Z)/0:0) + Docosanoyl-CoA => TG(18:0/20:3(5Z,8Z,11Z)/22:0) + Coenzyme A; enzyme: diacylglycerol o-acyltransferase 1
DG(18:0/20:3(5Z,8Z,11Z)/0:0) + Erucoyl-CoA => TG(18:0/20:3(5Z,8Z,11Z)/22:1(13Z)) + Coenzyme A; enzyme: diacylglycerol o-acyltransferase 1
DG(18:0/20:3(5Z,8Z,11Z)/0:0) + Clupanodonyl CoA => TG(18:0/20:3(5Z,8Z,11Z)/22:5(7Z,10Z,13Z,16Z,19Z)) + Coenzyme A; enzyme: diacylglycerol o-acyltransferase 1
DG(18:0/20:3(5Z,8Z,11Z)/0:0) + Tetracosanoyl-CoA => TG(18:0/20:3(5Z,8Z,11Z)/24:0) + Coenzyme A; enzyme: diacylglycerol o-acyltransferase 1
DG(18:0/20:3(8Z,11Z,14Z)/0:0) + Docosanoyl-CoA => TG(18:0/20:3n6/22:0) + Coenzyme A; enzyme: diacylglycerol o-acyltransferase 1
DG(18:0/20:3(8Z,11Z,14Z)/0:0) + Tetracosanoyl-CoA => TG(18:0/20:3n6/24:0) + Coenzyme A; enzyme: diacylglycerol o-acyltransferase 1
DG(18:0/20:4(5Z,8Z,11Z,14Z)/0:0) + 5Z,8Z,11Z,14Z-eicosatetraenonyl-CoA => TG(18:0/20:4(5Z,8Z,11Z,14Z)/20:4(5Z,8Z,11Z,14Z)) + Coenzyme A; enzyme: diacylglycerol o-acyltransferase 1
DG(18:0/22:0/0:0) + Docosanoyl-CoA => TG(18:0/22:0/22:0) + Coenzyme A; enzyme: diacylglycerol o-acyltransferase 1
DG(18:0/22:0/0:0) + Erucoyl-CoA => TG(18:0/22:0/22:1(13Z)) + Coenzyme A; enzyme: diacylglycerol o-acyltransferase 1
DG(18:0/22:0/0:0) + Clupanodonyl CoA => TG(18:0/22:0/22:5(7Z,10Z,13Z,16Z,19Z)) + Coenzyme A; enzyme: diacylglycerol o-acyltransferase 1
DG(18:0/22:0/0:0) + Tetracosanoyl-CoA => TG(18:0/22:0/24:0) + Coenzyme A; enzyme: diacylglycerol o-acyltransferase 1
DG(18:0/22:1(13Z)/0:0) + Erucoyl-CoA => TG(18:0/22:1(13Z)/22:1(13Z)) + Coenzyme A; enzyme: diacylglycerol o-acyltransferase 1
DG(18:0/22:1(13Z)/0:0) + Clupanodonyl CoA => TG(18:0/22:1(13Z)/22:5(7Z,10Z,13Z,16Z,19Z)) + Coenzyme A; enzyme: diacylglycerol o-acyltransferase 1
DG(18:0/22:1(13Z)/0:0) + Tetracosanoyl-CoA => TG(18:0/22:1(13Z)/24:0) + Coenzyme A; enzyme: diacylglycerol o-acyltransferase 1
DG(18:0/24:0/0:0) + Tetracosanoyl-CoA => TG(18:0/24:0/24:0) + Coenzyme A; enzyme: diacylglycerol o-acyltransferase 1
DG(18:1(11Z)/18:1(11Z)/0:0) + Oleoyl-CoA => TG(18:1(11Z)/18:1(11Z)/18:1(9Z)) + Coenzyme A; enzyme: diacylglycerol o-acyltransferase 1
DG(18:1(11Z)/18:1(11Z)/0:0) + Gamma-linolenoyl-CoA => TG(18:1(11Z)/18:1(11Z)/18:3(6Z,9Z,12Z)) + Coenzyme A; enzyme: diacylglycerol o-acyltransferase 1
DG(18:1(11Z)/18:1(11Z)/0:0) + Eicosanoyl-CoA => TG(18:1(11Z)/18:1(11Z)/20:0) + Coenzyme A; enzyme: diacylglycerol o-acyltransferase 1
DG(18:1(11Z)/18:1(11Z)/0:0) + Gondoyl-CoA => TG(18:1(11Z)/18:1(11Z)/20:1(11Z)) + Coenzyme A; enzyme: diacylglycerol o-acyltransferase 1
DG(18:1(11Z)/18:1(11Z)/0:0) + 5Z,8Z,11Z,14Z-eicosatetraenonyl-CoA => TG(18:1(11Z)/18:1(11Z)/20:4(5Z,8Z,11Z,14Z)) + Coenzyme A; enzyme: diacylglycerol o-acyltransferase 1
DG(18:1(11Z)/18:1(11Z)/0:0) + Docosanoyl-CoA => TG(18:1(11Z)/18:1(11Z)/22:0) + Coenzyme A; enzyme: diacylglycerol o-acyltransferase 1
DG(18:1(11Z)/18:1(11Z)/0:0) + Erucoyl-CoA => TG(18:1(11Z)/18:1(11Z)/22:1(13Z)) + Coenzyme A; enzyme: diacylglycerol o-acyltransferase 1
DG(18:1(11Z)/18:1(11Z)/0:0) + Clupanodonyl CoA => TG(18:1(11Z)/18:1(11Z)/22:5(7Z,10Z,13Z,16Z,19Z)) + Coenzyme A; enzyme: diacylglycerol o-acyltransferase 1
DG(18:1(11Z)/18:1(9Z)/0:0) + Oleoyl-CoA => TG(18:1(11Z)/18:1(9Z)/18:1(9Z)) + Coenzyme A; enzyme: diacylglycerol o-acyltransferase 1
DG(18:1(11Z)/18:1(9Z)/0:0) + Gamma-linolenoyl-CoA => TG(18:1(11Z)/18:1(9Z)/18:3(6Z,9Z,12Z)) + Coenzyme A; enzyme: diacylglycerol o-acyltransferase 1
DG(18:1(11Z)/18:1(9Z)/0:0) + Eicosanoyl-CoA => TG(18:1(11Z)/18:1(9Z)/20:0) + Coenzyme A; enzyme: diacylglycerol o-acyltransferase 1
DG(18:1(11Z)/18:1(9Z)/0:0) + Gondoyl-CoA => TG(18:1(11Z)/18:1(9Z)/20:1(11Z)) + Coenzyme A; enzyme: diacylglycerol o-acyltransferase 1
DG(18:1(11Z)/18:1(9Z)/0:0) + 5Z,8Z,11Z,14Z-eicosatetraenonyl-CoA => TG(18:1(11Z)/18:1(9Z)/20:4(5Z,8Z,11Z,14Z)) + Coenzyme A; enzyme: diacylglycerol o-acyltransferase 1
DG(18:1(11Z)/18:1(9Z)/0:0) + Docosanoyl-CoA => TG(18:1(11Z)/18:1(9Z)/22:0) + Coenzyme A; enzyme: diacylglycerol o-acyltransferase 1
DG(18:1(11Z)/18:1(9Z)/0:0) + Erucoyl-CoA => TG(18:1(11Z)/18:1(9Z)/22:1(13Z)) + Coenzyme A; enzyme: diacylglycerol o-acyltransferase 1
DG(18:1(11Z)/18:1(9Z)/0:0) + Clupanodonyl CoA => TG(18:1(11Z)/18:1(9Z)/22:5(7Z,10Z,13Z,16Z,19Z)) + Coenzyme A; enzyme: diacylglycerol o-acyltransferase 1
DG(18:1(11Z)/18:2(9Z,12Z)/0:0) + Gamma-linolenoyl-CoA => TG(18:1(11Z)/18:2(9Z,12Z)/18:3(6Z,9Z,12Z)) + Coenzyme A; enzyme: diacylglycerol o-acyltransferase 1
DG(18:1(11Z)/18:2(9Z,12Z)/0:0) + Eicosanoyl-CoA => TG(18:1(11Z)/18:2(9Z,12Z)/20:0) + Coenzyme A; enzyme: diacylglycerol o-acyltransferase 1
DG(18:1(11Z)/18:2(9Z,12Z)/0:0) + Gondoyl-CoA => TG(18:1(11Z)/18:2(9Z,12Z)/20:1(11Z)) + Coenzyme A; enzyme: diacylglycerol o-acyltransferase 1
DG(18:1(11Z)/18:2(9Z,12Z)/0:0) + 5Z,8Z,11Z,14Z-eicosatetraenonyl-CoA => TG(18:1(11Z)/18:2(9Z,12Z)/20:4(5Z,8Z,11Z,14Z)) + Coenzyme A; enzyme: diacylglycerol o-acyltransferase 1
DG(18:1(11Z)/18:2(9Z,12Z)/0:0) + Docosanoyl-CoA => TG(18:1(11Z)/18:2(9Z,12Z)/22:0) + Coenzyme A; enzyme: diacylglycerol o-acyltransferase 1
DG(18:1(11Z)/18:2(9Z,12Z)/0:0) + Erucoyl-CoA => TG(18:1(11Z)/18:2(9Z,12Z)/22:1(13Z)) + Coenzyme A; enzyme: diacylglycerol o-acyltransferase 1
DG(18:1(11Z)/18:2(9Z,12Z)/0:0) + Clupanodonyl CoA => TG(18:1(11Z)/18:2(9Z,12Z)/22:5(7Z,10Z,13Z,16Z,19Z)) + Coenzyme A; enzyme: diacylglycerol o-acyltransferase 1
DG(18:1(11Z)/18:3(6Z,9Z,12Z)/0:0) + Gamma-linolenoyl-CoA => TG(18:1(11Z)/18:3(6Z,9Z,12Z)/18:3(6Z,9Z,12Z)) + Coenzyme A; enzyme: diacylglycerol o-acyltransferase 1
DG(18:1(11Z)/18:3(6Z,9Z,12Z)/0:0) + Eicosanoyl-CoA => TG(18:1(11Z)/18:3(6Z,9Z,12Z)/20:0) + Coenzyme A; enzyme: diacylglycerol o-acyltransferase 1
DG(18:1(11Z)/18:3(6Z,9Z,12Z)/0:0) + Gondoyl-CoA => TG(18:1(11Z)/18:3(6Z,9Z,12Z)/20:1(11Z)) + Coenzyme A; enzyme: diacylglycerol o-acyltransferase 1
DG(18:1(11Z)/18:3(6Z,9Z,12Z)/0:0) + 5Z,8Z,11Z,14Z-eicosatetraenonyl-CoA => TG(18:1(11Z)/18:3(6Z,9Z,12Z)/20:4(5Z,8Z,11Z,14Z)) + Coenzyme A; enzyme: diacylglycerol o-acyltransferase 1
DG(18:1(11Z)/18:3(6Z,9Z,12Z)/0:0) + Docosanoyl-CoA => TG(18:1(11Z)/18:3(6Z,9Z,12Z)/22:0) + Coenzyme A; enzyme: diacylglycerol o-acyltransferase 1